Operon: Glycine Cleavage System (SMP0002214, PW002282)

Organism: Escherichia coli
Category: Protein Pathway / Gene Regulatory; Transport/Degradation; Cellular Response

Summary:
The gcvTHP operon in E. coli contains three genes that encode proteins involved in the glycine cleavage system. This system consists of four proteins, three of which are encoded in this operon, the other being the lipoamide dehydrogenase Lpd protein encoded by the lpd gene. Activation of the system occurs when large concentration of glycine are found in the cell, forming carbon dioxide, ammonia, a reduced pyridine nucleotide that cam be reused, and 5,10-methylenetetrahydrofolate. This operon can be activated by the binding of the activated cAMP-activated global transcriptional regulator CRP (CAP). CRP is activated in the presence of high levels of cAMP, which occurs typically while glucose levels are low. The operon can also be activated by the binding of activated leucine-responsive regulatory protein, (Lrp) which is activated by the binding of L-leucine. Both Lrp and CRP bind to the promoter region of the operon, activating transcription. The first gene in the operon, gcvT, encodes an aminomethyltransferase also known as the glycine cleavage system T-protein. This protein transfers the amino group from the intermediate produced by the H-protein, as well as the formation of 5,10-methylenetetrahydrofolate. The second gene, gcvH, encodes the glycine cleavage system H-protein. This protein transfers the methylamine group of glycine between the P and T-proteins of the cleavage system. The final gene in the operon, gcvP, encodes a decarboxylating glycine dehydrogenase, also known as the glycine cleavage system P-protein. This protein binds to and cleaves the amino group of glycine, transferring it to the complex with the H-protein and releasing carbon dioxide.

Steps:
1. CRP-cAMP DNA-binding transcriptional dual regulator (crp) => CRP-cAMP DNA-binding transcriptional dual regulator (crp) (the change is not specified)
2. RNA polymerase sigma 70 (rpoC, rpoB, rpoA, rpoD) => RNA polymerase sigma 70 (rpoC, rpoB, rpoA, rpoD) (the change is not specified)
3. RNA polymerase sigma 70 (rpoC, rpoB, rpoA, rpoD) => Promoter + RNA polymerase sigma 70 (rpoC, rpoB, rpoA, rpoD)

Proteins:
DNA-directed RNA polymerase subunit beta (rpoB, P0A8V2); DNA-directed RNA polymerase subunit beta' (rpoC, P0A8T7); cAMP-activated global transcriptional regulator CRP (crp, P0ACJ8); RNA polymerase, sigma 70 (sigma D) factor (rpoD, P00579); DNA-directed RNA polymerase subunit alpha (rpoA, P0A7Z4)

References:
PMID 10074087, PMID 7665470, PMID 10463182, PMID 8181752, PMID 10217490, PMID 16768793, PMID 21572102, PMID 1802033, PMID 8375392, PMID 9278503, PMID 8219277, PMID 6352260, PMID 8202364, PMID 6280141, PMID 6280140, PMID 2040596, PMID 8905232